Reaction: acetyl-CoA (MNXM1104266) + vanillin (MNXM754) = 3-hydroxy-3-(4-hydroxy-3-methoxyphenyl)propanoyl-CoA (MNXM2077)
Mass and charge balanced.
Compounds:
- acetyl-CoA (MNXM1104266; chebi:57288), C23H34N7O17P3S, charge -4, SMILES CC(=O)SCCNC(=O)CCNC(=O)[C@H](O)C(C)(C)COP(=O)([O-])OP(=O)([O-])OC[C@H]1O[C@@H](N2C=NC3=C2N=CN=C3N)[C@H](O)[C@@H]1OP(=O)([O-])[O-]
- vanillin (MNXM754; chebi:18346), C8H8O3, charge 0, SMILES COC1=CC(C=O)=CC=C1O
- 3-hydroxy-3-(4-hydroxy-3-methoxyphenyl)propanoyl-CoA (MNXM2077; chebi:58004), C31H42N7O20P3S, charge -4, SMILES COC1=CC(C(O)CC(=O)SCCNC(=O)CCNC(=O)[C@H](O)C(C)(C)COP(=O)([O-])OP(=O)([O-])OC[C@H]2O[C@@H](N3C=NC4=C3N=CN=C4N)[C@H](O)[C@@H]2OP(=O)([O-])[O-])=CC=C1O

The same reaction in each source database:
- KEGG: 4-Hydroxy-3-methoxyphenyl-beta-hydroxypropanoyl-CoA <=> 4-Hydroxy-3-methoxy-benzaldehyde + Acetyl-CoA
- MetaCyc: 3-hydroxy-3-(4-hydroxy-3-methoxyphenyl)propanoyl-CoA => acetyl-CoA + vanillin
- Rhea: 3-hydroxy-3-(4-hydroxy-3-methoxyphenyl)propanoyl-CoA = vanillin + acetyl-CoA
- ModelSEED: 4-Hydroxy-3-methoxyphenyl-beta-hydroxypropionyl-CoA = Acetyl-CoA + Vanillin

Names: feruloyl-CoA hydro-lyase/vanillin-lyase (acetyl-CoA-forming); 3-hydroxy-3-(4-hydroxy-3-methoxyphenyl)propionyl-CoA:vanillin lyase (acetyl-CoA-forming); (acetyl-CoA-forming); 3-hydroxy-3-(4-hydroxy-3-methoxyphenyl)propanoyl-CoA vanillin-lyase (acetyl-CoA-forming); 3-hydroxy-3-(4-hydroxy-3-methoxyphenyl)propionyl-CoA:vanillin lyase; R05773; vanillin synthase; feruloyl-CoA hydratase/lyase
EC numbers: 4.1.2.41 (Transferred entry: 4.1.2.61); 4.1.2.61 (feruloyl-CoA hydratase/lyase)
Source identifiers: KEGG R05773, MetaCyc 4.1.2.41-RXN, Rhea 18725, ModelSEED rxn04025
MetaNetX MNXR109827
